MNXR154655: Aminopeptidase

Reaction: Ala-Leu + H2O = L-alanine + L-leucine
Not balanced or not checked.
Compounds:
- Ala-Leu (MNXM1092539; biggM:ala_leu)
- H2O (WATER; mnx:WATER), H2O, charge 0, SMILES [H]O[H]
- L-alanine (MNXM1105732; chebi:57972), C3H7NO2, charge 0, SMILES C[C@H]([NH3+])C(=O)[O-]
- L-leucine (MNXM1106761; chebi:57427), C6H13NO2, charge 0, SMILES CC(C)C[C@H]([NH3+])C(=O)[O-]

The same reaction in each source database:
- BiGG AMPEP6 (Aminopeptidase): L-Alanine + L-Leucine = H2O H2O + Ala-Leu
